Automatic matches of the figure's words to Homo sapiens gene names (unchecked): MSC, FADD, BID

Caption: TRAIL signalling induces the extrinsic apoptotic pathway. TRAIL triggers the extrinsic apoptotic pathway while conventional chemotherapeutics and radiotherapy trigger the intrinsic apoptotic pathway mediated by mitochondria. There is crosstalk between the two pathways mediated by cleavage of BID into t-BID by caspase 8. cFLIP and IAPs are potent inhibitors of apoptotic proteins and their inhibition could induce synergistic effects by simultaneous triggering of both pathways. FADD = FAS-activated death domain; BID = BH3 interacting-domain death agonist; BAK = Bcl-2 homologous antagonist; Cyt-C = cytochrome c; Apaf-1 = apoptotic protease-activating factor 1.
Paper: Mesenchymal Stem Cells as Vectors for Lung Cancer Therapy. Krishna K. Kolluri, et al. Respiration. 2013 May;85(6):443-451. PMC3929000, F1
Pathway figure: TRAIL signalling induces the extrinsic apoptotic pathway
